Organism: Burkholderia lata (strain ATCC 17760 / DSM 23089 / LMG 22485 / NCIMB 9086 / R18194 / 383)

Regulator: HTH-type transcriptional regulator BetI, gene betI (Bcep18194_B0555), UniProt Q39A42
  Function: Repressor involved in the biosynthesis of the osmoprotectant glycine betaine. It represses transcription of the choline transporter BetT and the genes of BetAB involved in the synthesis of glycine betaine (By similarity).

Sub-pathway: betaine aldehyde from choline (cytochrome c reductase route)
Step 1 of 1: Oxygen-dependent choline dehydrogenase, gene betA (Bcep18194_B0553), UniProt Q39A44, EC 1.1.99.1, 1.2.1.8
  choline + A = betaine aldehyde + AH2 [RHEA:17433]
  betaine aldehyde + NAD(+) + H2O = glycine betaine + NADH + 2 H(+) [RHEA:15305]
  Cofactors: FAD
  Evidence for the pathway: by sequence model

Sub-pathway: betaine from betaine aldehyde
Step 1 of 1: Betaine aldehyde dehydrogenase, gene betB (Bcep18194_B0554), UniProt Q39A43, EC 1.2.1.8
  betaine aldehyde + NAD(+) + H2O => glycine betaine + NADH + 2 H(+) [RHEA:15305]
  Cofactors: K(+)
  Function: Involved in the biosynthesis of the osmoprotectant glycine betaine. Catalyzes the irreversible oxidation of betaine aldehyde to the corresponding acid.
  Evidence for the pathway: by sequence model

Pathway: betaine biosynthesis via choline pathway (amine and polyamine biosynthesis) in Burkholderia lata (strain ATCC 17760 / DSM 23089 / LMG 22485 / NCIMB 9086 / R18194 / 383).
